Regulon: AAur_0050 regulon
Organism: Janibacter sp. HTCC2649
Source: RegPrecise 3
Regulator type: Transcription factor
Size: 5 genes in 2 operons
Method: comparative genomics reconstruction; positions are relative to the first gene's start codon
Regulator family: GntR/Others
Regulator locus tag: JNB_14183
Regulog: AAur_0050 - Micrococcineae

Regulated operons:
- AAur_0050. Site: GATTGTTGAGCAATT at -66 (score 5.1). Genes: AAur_0050 (JNB_14183): Transcriptional regulator, GntR family.
- COG2814-COG1540-alhA-alhB. Site: AATTGCTCAACAATC at -75 (score 5.1). Genes: COG2814 (JNB_14188): Major facilitator superfamily transporter; COG1540 (JNB_14193): Uncharacterized proteins, homologs of lactam utilization protein B; alhA (JNB_14198): Putative allophanate hydrolase 2, subunit 1 (EC 3.5.1.54); alhB (JNB_14203): Putative allophanate hydrolase 2, subunit 1 (EC 3.5.1.54).
